# Nitromide (USAN)
KEGG drug D05191

## Properties
Formula: C7H5N3O5
Exact mass: 211.0229
Mol weight: 211.13

## Efficacy
Antibacterial, Coccidiostat (for poultry)

## Cross-references
CAS: 121-81-3
PubChem: 47206910
LigandBox: D05191
NIKKAJI: J5.345G
